Pathway figure: Gastrointestinal symptoms in patients with coronavirus disease 2019 (COVID-19)
Paper: The mechanism and treatment of gastrointestinal symptoms in patients with COVID-19. Qing Ye, et al. Am J Physiol Gastrointest Liver Physiol. 2020 Aug 1;319(2):G245-G252. PMC7414235, F1
Possible Homo sapiens genes, matched automatically to the figure's text: ACE2, ACE, MTOR, CCL25, CCR9
Possible Mus musculus genes, matched automatically to the figure's text: Ace2, Ace, Mtor, Ang3, Ang2, Ang4, Ang5, Ang6, Ccl25, Ccr9

Caption: Mechanism of gastrointestinal symptoms in patients with coronavirus disease 2019 (COVID-19). ①Gut-lung axis: severe acute respiratory syndrome coronavirus 2 (SARS-CoV-2) binds with angiotensin-converting enzyme 2 (ACE2) to enter the lung, resulting in the accumulation of angiotensin II (ANG II) and the decrease of angiotensin (1-7) (Ang1–7). ANG II combined with AT1R promotes cytokine release and increases CCR9+CD4+T cells. CCL25 promotes the recruitment of C-C chemokine receptor type 9 (CCR9)+CD4+T cells into the small intestine. The changed flora then promotes the polarization of Th17 cells, and finally IL-17A causes the recruitment of neutrophils. Cytokines and bacteria also enter the lung through the bloodstream, further affecting the lung inflammation. ②Gut-liver axis: SARS-CoV-2 binds with ACE2 to enter the intestine, inhibits the absorption of the B0AT1/ACE2 transport pathway, and then affects the activation of mammalian target of rapamycin (mTOR) to reduce the expression of antimicrobial peptides. The intestinal flora is transferred to the liver through the portal vein, where it binds to toll-like receptors, causing hepatitis. The liver also can transport metabolites to the intestine through the biliary tract.
